Pathway figure: ATP6AP2-induced neural differentiation
Paper: Essential role of ATP6AP2 enrichment in caveolae/lipid raft microdomains for the induction of neuronal differentiation of stem cells. Nehman Makdissy, et al. Stem Cell Res Ther. 2018;9:132. PMC5948768, F12
Text mining of the figure suggests these Homo sapiens genes: ATP6AP2, GAL, GFAP

Caption: Model for regulation of ATP6AP2-induced neural differentiation by Wnt5a/Gαq/ERK/JNK/c-Jun/CREB and calcium-dependent exosome release signaling pathway
